Organism: Yersinia pseudotuberculosis serotype O:1b (strain IP 31758)

Sub-pathway: L-seryl-tRNA(Sec) from L-serine and tRNA(Sec)
Step 1 of 1: Serine--tRNA ligase, gene serS (YpsIP31758_2593), UniProt A7FJY0, EC 6.1.1.11
  tRNA(Ser) + L-serine + ATP = L-seryl-tRNA(Ser) + AMP + diphosphate + H(+) [RHEA:12292]
  tRNA(Sec) + L-serine + ATP = L-seryl-tRNA(Sec) + AMP + diphosphate + H(+) [RHEA:42580]
  Location: Cytoplasm
  Evidence for the pathway: by sequence model

Sub-pathway: selenocysteinyl-tRNA(Sec) from L-seryl-tRNA(Sec) (bacterial route)
Step 1 of 1: L-seryl-tRNA(Sec) selenium transferase, gene selA (YpsIP31758_4115), UniProt A7FP80, EC 2.9.1.1
  L-seryl-tRNA(Sec) + selenophosphate + H(+) = L-selenocysteinyl-tRNA(Sec) + phosphate [RHEA:22728]
  Cofactors: pyridoxal 5'-phosphate
  Location: Cytoplasm
  Evidence for the pathway: by sequence model

Pathway: selenocysteinyl-tRNA(Sec) biosynthesis (aminoacyl-trna biosynthesis) in Yersinia pseudotuberculosis serotype O:1b (strain IP 31758).
